Phytoene biosynthesis in Oncidium hybrid cultivar (Orchid)

Class: Carotenoid biosynthesis

Sub-pathway: all-trans-phytoene from geranylgeranyl diphosphate
Step 1 of 1: Phytoene synthase, chloroplastic, gene PSY, UniProt Q52QW5, EC 2.5.1.32
  2 (2E,6E,10E)-geranylgeranyl diphosphate => 15-cis-phytoene + 2 diphosphate [RHEA:34475]
  2 (2E,6E,10E)-geranylgeranyl diphosphate => (1R,2R,3R)-prephytoene diphosphate + diphosphate [RHEA:22296]
  (1R,2R,3R)-prephytoene diphosphate => 15-cis-phytoene + diphosphate [RHEA:34479]
  Location: Plastid, chloroplast. Plastid, chromoplast
  Function: Catalyzes the reaction from prephytoene diphosphate to phytoene.
